Inactive-lactyl-Coa-dehydratases (cpd27307) in ModelSEED biochemistry

formula Fe4S4, charge 2; SMILES [SH]12[Fe]3[SH]4[Fe]1[SH]1[Fe+]2[SH]3[Fe+]41; InChIKey YEAYMLBNRJYVPB-UHFFFAOYSA-N

Synonyms: 4Fe-4S+2; Fe4S4(2+); Inactive-2-Hydroxyglutaryl-CoA-Dehydrata; Inactive-R-2-Hydroxyacyl-CoA-Dehydratase; Inactive-R-2OH-Isocaproyl-CoA-Dehydratas; Inactive-R-Phenyllactoyl-CoA-Dehydratase; [4Fe-4S](2+); [4Fe-4S](2+) cluster

MetaCyc 4Fe-4S+2, Inactive-2-Hydroxyglutaryl-CoA-Dehydrata, Inactive-R-2-Hydroxyacyl-CoA-Dehydratase; ChEBI 33722

Formed in:
- 2 S-Adenosyl-L-methionine + 6-hydroxymethyl dihydropterin + 2 5,10-Methylenetetrahydromethanopterin + Donor-H2 + 2 Lact-Coa <=> 2 L-Methionine + 2 5'-Deoxyadenosine + 2 7,8-Dihydromethanopterin + Acceptor + 2 Inactive-lactyl-Coa-dehydratases + 2-amino-6-[1-hydroxyethyl]-7-methyl-7,8-dihydropterin (rxn44185)
Consumed in:
- Inactive-lactyl-Coa-dehydratases <=> Lact-Coa (rxn19648)
- 2 H2O + 2 ATP + Inactive-lactyl-Coa-dehydratases + Reduced-flavodoxins <=> 2 ADP + 2 Phosphate + 3 H+ + Flavodoxins-Semiquinones + Lact-Coa (rxn42080, EC 5.6.1.k)